Regulated entity: PIAS2
Type: protein
Organism: Homo sapiens
Identifier: O75928
Protein name: E3 SUMO-protein ligase PIAS2

Curated causal relations that act on it:
1. MAPK11 (Mitogen-activated protein kinase 11) up-regulates the activity of PIAS2 by phosphorylation at Ser113 (STSVTPHsPSSPVGS), Ser116 (VTPHSPSsPVGSVLL).
  Evidence (PMID 16713578; Homo sapiens, HEK-293 cell): The switch between the coactivating and inhibitory actions of PIASxα is controlled, at least in part, through PIASxα phosphorylation. PIASxα is itself phosphorylated by p38 in vitro and in vivo in response to the activation of stress signaling pathways (Figure 2, Figure 3, Figure 4). We identify Ser113 and Ser 116 as two residues that are phosphorylated by p38 and have important functional roles
2. MAPK14 (Mitogen-activated protein kinase 14) up-regulates the activity of PIAS2 by phosphorylation at Ser116 (VTPHSPSsPVGSVLL), Ser113 (STSVTPHsPSSPVGS).
  Evidence (PMID 16713578; Homo sapiens, HEK-293 cell): The switch between the coactivating and inhibitory actions of PIASxα is controlled, at least in part, through PIASxα phosphorylation. PIASxα is itself phosphorylated by p38 in vitro and in vivo in response to the activation of stress signaling pathways (Figure 2, Figure 3, Figure 4). We identify Ser113 and Ser 116 as two residues that are phosphorylated by p38 and have important functional roles